pyrrolysyl-tRNA synthetase
KEGG ortholog K11627
Symbol: pylS
EC: 6.1.1.26

Reactions catalysed
  ATP + L-Pyrrolysine + tRNA(Pyl) <=> AMP + Diphosphate + L-Pyrrolysyl-tRNA(Pyl) (R08578)

Pathways
  Aminoacyl-tRNA biosynthesis (map00970)

Functional classification
  KEGG Orthology (KO) > Brite Hierarchies > Protein families: metabolism > Amino acid related enzymes
  KEGG Orthology (KO) > Brite Hierarchies > Protein families: genetic information processing > Transfer RNA biogenesis
  Enzymes > 6. Ligases > 6.1  Forming carbon-oxygen bonds > 6.1.1  Ligases forming aminoacyl-tRNA and related compounds > 6.1.1.26  pyrrolysine---tRNAPyl ligase
  Amino acid related enzymes > Aminoacyl-tRNA synthetase > Class II (A)
  Transfer RNA biogenesis > Prokaryotic type > Aminoacyl-tRNA synthetases (AARSs) > Other AARSs
  Aminoacyl-tRNA synthetases [br01613.html] > Aminoacyl-tRNA synthetases in prokaryotes and eukaryotes

Cross-references
  GO: 0043767

References
  Li WT et al. Specificity of pyrrolysyl-tRNA synthetase for pyrrolysine and pyrrolysine analogs. J Mol Biol 385:1156-64 (2009) doi:10.1016/j.jmb.2008.11.032
  Polycarpo C et al. An aminoacyl-tRNA synthetase that specifically activates pyrrolysine. Proc Natl Acad Sci U S A 101:12450-4 (2004) doi:10.1073/pnas.0405362101
